MNXR160235: Phosphatidate phosphatase (22:6(4Z,7Z,10Z,13Z,16Z,19Z)/18:1(9Z))

Reaction: 1,2-Diacyl-sn-glycerol(22:6(4Z,7Z,10Z,13Z,16Z,19Z)/18:1(9Z)) (MNXM1091580) + phosphate (MNXM9) = 1-4,7,10,13,16,19-docosahexaenoyl-2-9-octadecenoyl-sn-glycerol-3-phosphate (MNXM1093587) + H2O (WATER)
Not balanced or not checked.

The same reaction in each source database:
- BiGG PAPA_DHA_OLE_c (Phosphatidate phosphatase (22:6(4Z,7Z,10Z,13Z,16Z,19Z)/18:1(9Z))): Phosphate + 1,2-Diacyl-sn-glycerol(22:6(4Z,7Z,10Z,13Z,16Z,19Z)/18:1(9Z)) = H2O H2O + 1-4,7,10,13,16,19-docosahexaenoyl-2-9-octadecenoyl-sn-glycerol-3-phosphate
